conjugation; phase-II biotransformation; glucuronide-conjugation: reactions of human microbiome metabolites

Source: MiMeDB, the Microbial Metabolites Database

Reactions (main precursor => main product)
Indoxyl => Indoxyl glucuronide; source Manually annotated by MiMeDB team